CDK3
Organism: Homo sapiens
Modification: phosphorylation
Protein name: Cyclin-dependent kinase 3

Substrates and sites (the sources may list a subunit or partner of the modifying enzyme):
1. AMPH: Ser272 [HPRD, PhosphoSite, phosphoELM]; Ser276 [HPRD, PhosphoSite, phosphoELM]; Ser285 [HPRD, PhosphoSite, phosphoELM]
2. ATF1: Ser63 [HPRD, PhosphoSite, RLIMS-P, SIGNOR, Sparser, phosphoELM; PMID 18794154]
3. CABLES1: Ser48 [HPRD, KEA; PMID 11733001, 18691976]; Ser273 [SIGNOR; PMID 11733001]; Ser313 [HPRD, PhosphoSite, REACH, SIGNOR; PMID 11733001, 18794154]
4. CDK16: Ser169 [HPRD, PhosphoSite, phosphoELM]
5. CDK3: Thr14 [HPRD, KEA, PhosphoSite, phosphoELM; PMID 16964243, 17192257, 17287340, 18669648, 19651622, 19664995, 19901323]; Tyr15 [HPRD, KEA, PhosphoSite, phosphoELM; PMID 16964243, 17016520, 17192257, 17287340, 18491316, 18669648, 18691976, 18707149, 19651622, 19664995, 19901323]; Tyr19 [HPRD, KEA, PhosphoSite, phosphoELM; PMID 17192257, 18669648]; Thr160 [HPRD, KEA, PhosphoSite, phosphoELM; PMID 17192257, 18669648, 18691976, 19651622, 20230923]; Ser207 [HPRD, KEA, PhosphoSite, phosphoELM; PMID 17192257]
6. CSNK2A1: Thr344 [HPRD, PhosphoSite, phosphoELM]; Thr360 [HPRD, PhosphoSite, phosphoELM]; Ser362 [HPRD, PhosphoSite, phosphoELM]; Ser370 [HPRD, PhosphoSite, phosphoELM]
7. CSNK2B: Ser209 [HPRD, PhosphoSite, phosphoELM]
8. DAB1: Ser491 [HPRD, PhosphoSite, phosphoELM]; Ser515 [HPRD, phosphoELM]
9. ESR1: Ser104 [HPRD, PhosphoSite, SIGNOR, phosphoELM; PMID 26202215]; Ser106 [HPRD, PhosphoSite, SIGNOR, phosphoELM; PMID 26202215]; Ser118 [PhosphoSite, REACH, SIGNOR; PMID 29156693, 26202215]
10. FZR1: Ser151 [HPRD, PhosphoSite, phosphoELM]; Ser163 [HPRD, PhosphoSite, phosphoELM]
11. GRIN2A: Ser1232 [HPRD, phosphoELM]
12. JUN: Ser63 [HPRD, PhosphoSite, REACH, RLIMS-P, SIGNOR, Sparser, phosphoELM; PMID 19118012, 26755651]; Ser73 [HPRD, PhosphoSite, REACH, RLIMS-P, SIGNOR, Sparser, phosphoELM; PMID 19118012, 26755651]
13. KIF11: Thr926 [HPRD, PhosphoSite, phosphoELM]
14. KIR3DL1: Ser296 [HPRD, KEA; PMID 11733001]
15. LIN9: Thr96 [PhosphoSite, REACH, RLIMS-P, SIGNOR; PMID 24475316]
16. LMNA: Thr19 [HPRD, PhosphoSite, phosphoELM]; Ser22 [HPRD, PhosphoSite, phosphoELM]
17. LMNB1: Ser23 [HPRD, PhosphoSite, phosphoELM]; Ser393 [HPRD, PhosphoSite, phosphoELM]
18. MAP2K1: Thr286 [HPRD, PhosphoSite, phosphoELM]
19. MAPT: Ser537 [HPRD, PhosphoSite, phosphoELM]; Thr540 [HPRD, PhosphoSite, phosphoELM]; Thr547 [HPRD, PhosphoSite, phosphoELM]; Thr552 [HPRD, PhosphoSite, phosphoELM]; Thr566 [HPRD, PhosphoSite, phosphoELM]; Ser570 [HPRD, PhosphoSite, phosphoELM]; Thr708 [HPRD, PhosphoSite, phosphoELM]; Ser731 [HPRD, PhosphoSite, phosphoELM]; Ser739 [HPRD, PhosphoSite, phosphoELM]
20. MECOM: Ser436 [PhosphoSite]; Ser624 [PhosphoSite, SIGNOR; PMID 33082307]
21. MIR9-1HG: Ser60 [phosphoELM]
22. MYOD1: Ser201 [phosphoELM]
23. NES: Thr315 [HPRD, PhosphoSite, phosphoELM]; Thr1299 [HPRD, phosphoELM]
24. NFATC4: Ser259 [PhosphoSite, REACH, SIGNOR, Sparser; PMID 27893713]
25. NOTCH1: Thr2511 [PhosphoSite, SIGNOR; PMID 25344755]; Ser2513 [PhosphoSite, SIGNOR; PMID 25344755]; Ser2516 [PhosphoSite, SIGNOR; PMID 25344755]
26. PAK1: Thr212 [HPRD, PhosphoSite, phosphoELM]
27. PPP1CA: Thr331 [HPRD, PhosphoSite, phosphoELM]
28. PPP1R1B: Thr75 [HPRD, PhosphoSite, phosphoELM]
29. PSEN1: Thr354 [HPRD, PhosphoSite, phosphoELM]
30. PTPN1: Ser386 [HPRD, PhosphoSite, phosphoELM]
31. RAB4A: Ser204 [HPRD, PhosphoSite, phosphoELM]
32. RB1: Ser249 [HPRD, PhosphoSite, phosphoELM]; Thr252 [HPRD, PhosphoSite, phosphoELM]; Thr373 [HPRD, PhosphoSite, phosphoELM]; Ser807 [HPRD, KEA, PhosphoSite, REACH, SIGNOR, dbPTM, phosphoELM; PMID 1756735, 18669648, 19651622, 20058876, 20068231, 92097548, 19118012, 21249227, 26832662, 15084261, 19690332]; Ser811 [HPRD, KEA, PhosphoSite, REACH, SIGNOR, dbPTM, phosphoELM; PMID 1756735, 18669648, 19651622, 20068231, 92097548, 15084261, 19118012, 26832662, 19690332]
33. RBL2: Ser413 [HPRD, PhosphoSite, phosphoELM]; Thr417 [HPRD, PhosphoSite, phosphoELM]; Thr642 [HPRD, PhosphoSite, phosphoELM]; Ser662 [HPRD, PhosphoSite, phosphoELM]; Ser688 [HPRD, PhosphoSite, phosphoELM]; Thr694 [HPRD, PhosphoSite, phosphoELM]; Ser1044 [HPRD, PhosphoSite, phosphoELM]; Ser1068 [HPRD, PhosphoSite, phosphoELM]; Ser1080 [HPRD, PhosphoSite, phosphoELM]; Thr1097 [HPRD, PhosphoSite, phosphoELM]; Ser1112 [HPRD, PhosphoSite, phosphoELM]
34. SRC: Ser75 [HPRD, PhosphoSite, phosphoELM]
35. STMN1: Ser38 [HPRD, PhosphoSite, phosphoELM]
36. SYN1: Ser551 [HPRD, PhosphoSite, phosphoELM]
37. TFCP2: Ser309 [PhosphoSite, REACH, SIGNOR; PMID 19237534, 19556876]
38. TP53: Ser33 [HPRD, PhosphoSite, phosphoELM]